LILRA3
Organism: Homo sapiens
Protein name: Leukocyte immunoglobulin-like receptor subfamily A member 3

Ligands in cell-cell communication lists:
1. HLA-C (HLA class I histocompatibility antigen, C alpha chain): listed by Cellinker (via LIANA), LIANA consensus, LRdb, NicheNet v2, OmniPath ligrecextra, Ramilowski 2015, connectomeDB2020, iTALK; plasma membrane ligand; literature supported; PMID 21270408
2. SEMA3G (Semaphorin-3G): listed by Cellinker (via LIANA), LIANA consensus, NicheNet v2
3. BTNL8 (Butyrophilin-like protein 8): listed by Cellinker (via LIANA), NicheNet v2
4. IL18BP (Interleukin-18-binding protein): listed by Cellinker (via LIANA), NicheNet v2
5. LILRB2 (Leukocyte immunoglobulin-like receptor subfamily B member 2): listed by Cellinker (via LIANA), NicheNet v2
6. BTN3A1 (Butyrophilin subfamily 3 member A1): listed by Cellinker (via LIANA)
7. EPHA3 (Ephrin type-A receptor 3): listed by Cellinker (via LIANA)
8. IL6R (Interleukin-6 receptor subunit alpha): listed by Cellinker (via LIANA)
9. NETO2 (Neuropilin and tolloid-like protein 2): listed by NicheNet v2
10. PILRA (Paired immunoglobulin-like type 2 receptor alpha): listed by Cellinker (via LIANA)
11. TNFRSF12A (Tumor necrosis factor receptor superfamily member 12A): listed by Cellinker (via LIANA)